FBXO30 (Homo sapiens): relations recorded in Comparative Toxicogenomics Database
Gene-to-gene relations here were derived automatically, often by joining two papers through a shared chemical. They need not mean that one gene acts on the other.

FBXO30 has its state changed by OGA.
FBXO30 is affected by 17beta-estradiol [PMID 22574217, 31614463]; 2-hydroxyethyl methacrylate [PMID 30497689]; 3-methyl-3H-imidazo[4,5-f]quinolin-2-amine [PMID 26198647]; Arsenic Trioxide [PMID 27829220]; CH-223191 [PMID 29704546]; Copper [PMID 20971185]; Delta(9)-tetrahydrocannabinol [PMID 29691375]; Ethyl acrylate [PMID 26198647]; Resveratrol [PMID 23557933]; S-(1,2-dichlorovinyl)-L-cysteine [PMID 35811015]; Silver [PMID 26014281]; Zinc deficiency [PMID 18593933]; acrylamide [PMID 32763439]; aristolochic acid A [PMID 33212167]; azathioprine [PMID 26198647]; benzo[a]pyrene [PMID 19770486, 20106945, 21632981, 22316170, 26238291, 27901495]; benzo[a]pyrene diol epoxide I [PMID 19150397, 20382639]; bisphenol A [PMID 31601247]; cadmium atom [PMID 23369406]; cadmium dichloride [PMID 25596134]; chlorambucil [PMID 26198647]; chloroacetaldehyde [PMID 25596134]; cidofovir anhydrous [PMID 25596134]; cisplatin [PMID 25596134, 27392435]; clodronic acid [PMID 25596134].
FBXO30 is affected by cobalt dichloride [PMID 19320972, 24386269]; copper(II) sulfate [PMID 19549813]; cyclosporin A [PMID 20106945, 25562108, 25596134]; diazinon [PMID 26198647]; diethylstilbestrol [PMID 26198647]; dioxygen [PMID 25596134]; doxorubicin [PMID 29803840]; enzyme inhibitor [PMID 23301498]; formaldehyde [PMID 23649840]; fulvestrant [PMID 31601247]; hydrogen peroxide [PMID 20044591, 23410634]; ifosfamide [PMID 25596134]; leflunomide [PMID 28988120]; lipopolysaccharide [PMID 35811015]; menadione [PMID 23410634]; naphthoquinone [PMID 23811387]; para-Cresidine [PMID 26198647]; paracetamol [PMID 17562736, 21420995]; quercetin [PMID 21632981]; resorcinol [PMID 26198647]; sodium arsenite [PMID 34032870]; tert-butyl hydroperoxide [PMID 23410634]; urethane [PMID 28818685]; valproic acid [PMID 23179753, 25979313, 29154799].